Toll-like receptor pathway showing M
Analysis of RNAseq datasets from a comparative infectious disease zebrafish model using GeneTiles bioinformatics. Wouter J. Veneman, et al. Immunogenetics. 2015;67(3):135-147. PMC4325186, F8

Toll-like receptor pathway showing M. marinum expression data. RNAseq expression data shows M. marinum E11-infected zebrafish at 5 dpi. The green and magenta boxes show up- and downregulation of the differential expression (FC >2 or <−2), respectively, with a P value smaller than 0.05. The asterisks show genes that are discontinued in current databases, the white boxes show genes that could not be identified and the grey boxes show genes that did not meet the expression criteria

Automatic matches of the figure's words to Homo sapiens gene names (unchecked): MAPK3, MAPK12, MAPK11, MAPK14, MAPK1, MAPK13, MAPK8, MAPK9, MAPK10
